One subsystem of OptFlux repository model iBif452, a genome-scale metabolic model of an organism that the file does not name: 15 reactions and 27 genes.

- ATP_C10H16N5O13P3 [cytosol] + H2O_H2O [cytosol] + L-Methionine_C5H11NO2S [extraorganism] => ADP_C10H15N5O10P2 [cytosol] + H+ [cytosol] + Phosphate_H3O4P [cytosol] + L-Methionine_C5H11NO2S [cytosol]. L-methionine transport via ABC system (periplasm), encoded by BIFADO_00810 and BIFADO_02028 and BIFADO_00812 and BIFADO_02030 and BIFADO_00811 and BIFADO_02029.
- ATP_C10H16N5O13P3 [cytosol] + H2O_H2O [cytosol] + L-Valine_C5H11NO2 [extraorganism] => ADP_C10H15N5O10P2 [cytosol] + H+ [cytosol] + Phosphate_H3O4P [cytosol] + L-Valine_C5H11NO2 [cytosol]. L-valine transport via ABC system (periplasm), encoded by BIFADO_00241 and BIFADO_00721 and BIFADO_00237 and BIFADO_00722 and BIFADO_00238 and BIFADO_00723 and BIFADO_00239 and BIFADO_00724 and BIFADO_00240 and BIFADO_00725 and BIFADO_00239 and BIFADO_00724.
- H+ [cytosol] + L-Valine_C5H11NO2 [extraorganism] => H+ [extraorganism] + L-Valine_C5H11NO2 [cytosol]. L-valine transport via eflux system (periplasm), encoded by BIFADO_01004 and BIFADO_01002.
- ATP_C10H16N5O13P3 [cytosol] + H2O_H2O [cytosol] + L-Isoleucine_C6H13NO2 [extraorganism] => ADP_C10H15N5O10P2 [cytosol] + H+ [cytosol] + Phosphate_H3O4P [cytosol] + L-Isoleucine_C6H13NO2 [cytosol]. L-isoleucine transport via ABC system (periplasm), encoded by BIFADO_00241 and BIFADO_00721 and BIFADO_00237 and BIFADO_00722 and BIFADO_00238 and BIFADO_00723 and BIFADO_00239 and BIFADO_00724 and BIFADO_00240 and BIFADO_00725 and BIFADO_00239 and BIFADO_00724.
- H+ [cytosol] + L-Isoleucine_C6H13NO2 [extraorganism] => H+ [extraorganism] + L-Isoleucine_C6H13NO2 [cytosol]. L-Isoleucine transport via eflux system (periplasm), encoded by BIFADO_01004 and BIFADO_01002.
- ATP_C10H16N5O13P3 [cytosol] + H2O_H2O [cytosol] + L-Leucine_C6H13NO2 [extraorganism] => ADP_C10H15N5O10P2 [cytosol] + H+ [cytosol] + Phosphate_H3O4P [cytosol] + L-Leucine_C6H13NO2 [cytosol]. L-leucine transport via ABC system (periplasm), encoded by BIFADO_00241 and BIFADO_00721 and BIFADO_00237 and BIFADO_00722 and BIFADO_00238 and BIFADO_00723 and BIFADO_00239 and BIFADO_00724 and BIFADO_00240 and BIFADO_00725 and BIFADO_00239 and BIFADO_00724.
- H+ [cytosol] + L-Leucine_C6H13NO2 [extraorganism] => H+ [extraorganism] + L-Leucine_C6H13NO2 [cytosol]. L-valine transport via eflux system (periplasm), encoded by BIFADO_01004 and BIFADO_01002.
- H+ [cytosol] + L-Arginine_C6H14N4O2 [extraorganism] => H+ [extraorganism] + L-Arginine_C6H14N4O2 [cytosol]. L-arginine transport out via proton antiport (cytoplasm to periplasm), encoded by BIFADO_00503.
- ATP_C10H16N5O13P3 [cytosol] + H2O_H2O [cytosol] + L-Threonine_C4H9NO3 [extraorganism] => ADP_C10H15N5O10P2 [cytosol] + H+ [cytosol] + Phosphate_H3O4P [cytosol] + L-Threonine_C4H9NO3 [cytosol]. L-threonine transport via ABC system (periplasm), encoded by BIFADO_00241 and BIFADO_00721 and BIFADO_00237 and BIFADO_00722 and BIFADO_00238 and BIFADO_00723 and BIFADO_00239 and BIFADO_00724 and BIFADO_00240 and BIFADO_00725 and BIFADO_00239 and BIFADO_00724.
- L-Threonine_C4H9NO3 [extraorganism] + Sodium_Na [extraorganism] => L-Threonine_C4H9NO3 [cytosol] + Sodium_Na [cytosol]. L-threonine  via sodium symport (periplasm), encoded by BIFADO_00769.
- Sodium_Na [extraorganism] + L-Proline_C5H9NO2 [extraorganism] => Sodium_Na [cytosol] + L-Proline_C5H9NO2 [cytosol]. Na+/Proline-L symporter (periplasm), encoded by BIFADO_00177.
- ATP_C10H16N5O13P3 [cytosol] + H2O_H2O [cytosol] + L-Cysteine_C3H7NO2S [extraorganism] => ADP_C10H15N5O10P2 [cytosol] + H+ [cytosol] + Phosphate_H3O4P [cytosol] + L-Cysteine_C3H7NO2S [cytosol]. L-cysteine uptake via ABC system (periplasm) (EC 3.6.3.21), encoded by BIFADO_00755.
- Sodium_Na [extraorganism] + L-Serine_C3H7NO3 [extraorganism] => Sodium_Na [cytosol] + L-Serine_C3H7NO3 [cytosol]. L-serine via sodium symport (periplasm), encoded by BIFADO_00769.
- ATP_C10H16N5O13P3 [cytosol] + H2O_H2O [cytosol] + L-Glutamine_C5H10N2O3 [extraorganism] => ADP_C10H15N5O10P2 [cytosol] + H+ [cytosol] + Phosphate_H3O4P [cytosol] + L-Glutamine_C5H10N2O3 [cytosol]. L-Glutamine transport via ABC system (periplasm) (EC 3.6.3.21), encoded by BIFADO_00895.
- ATP_C10H16N5O13P3 [cytosol] + H2O_H2O [cytosol] + L-Glutamate_C5H9NO4 [extraorganism] => ADP_C10H15N5O10P2 [cytosol] + H+ [cytosol] + Phosphate_H3O4P [cytosol] + L-Glutamate_C5H9NO4 [cytosol]. L-glutamate transport via ABC system (periplasm) (EC 3.6.3.21), encoded by BIFADO_00898 and BIFADO_00897 and BIFADO_00899 and BIFADO_00900.

Subsystem: Amino Acids Transporter